Caption: Taurine biosynthetic pathway in mammals.
Paper: A Novel, Easy Assay Method for Human Cysteine Sulfinic Acid Decarboxylase. Angela Tramonti, et al. Life (Basel). 2021 May;11(5):438. PMC8153620, F1
Pathway figure: Novel, Easy Assay Method for Human Cysteine Sulfinic Acid Decarboxylase
